Automatic matches of the figure's words to Homo sapiens gene names (unchecked): PC, MC1R, MITF, TYRP1, DCT

Caption: In the canonical pathway, keratinocytes that acquire DNA damage, usually through ultraviolet light (UVB), respond by upregulating tumor protein 53 (p53). p53 in turn is a transcription factor for proopiomelanocortin (POMC), thus upregulating its expression. POMC is proteolytically cleaved to its products, alpha melanocyte stimulating hormone (α-MSH) and adrenocorticotropin hormone (ACTH), which are secreted by keratinocytes and bind the melanocortin 1 (MC1R) on melanocyte membranes. This ligand-receptor binding propagates the signal transduction in melanocytes via adenylcyclase, protein kinase A (PKA), and cyclic AMP response element binding protein (CREB) to ultimately upregulate MiTF expression. When MiTF is phosphorylated through other mechanisms, it is translocated to the nucleus where it acts as a transcription factor for tyrosinase (TYR), tyrosinase related protein 1 (TYRP1), and dopachrome tautomerase (DCT), which are all enzymes required to convert tyrosine to eumelanin. Eumelanin is then packaged and transferred back to keratinocytes via protease-activated receptor 2 (PAR2) to protect against further keratinocyte nuclear damage.
Paper: Hypopigmented burn hypertrophic scar contains melanocytes that can be signaled to re-pigment by synthetic alpha-melanocyte stimulating hormone in vitro. Bonnie C. Carney, et al. PLoS One. 2021;16(3):e0248985. PMC7993611, F1
Pathway figure: Hypopigmented burn hypertrophic scar contains melanocytes that can be signaled to re-pigment by synthetic alpha-melanocyte stimulating hormone in vitro
